Reaction: 6-deoxycathasterone + an oxidized flavin + H2O = campestanol + a reduced flavin + O2
Not balanced or not checked.
Compounds:
- 6-deoxycathasterone (MNXM1371645; chebi:20714), C28H50O2, charge 0, SMILES CC(C)[C@H](C)C[C@H](O)[C@@H](C)[C@H]1CC[C@H]2[C@@H]3CC[C@H]4C[C@@H](O)CC[C@]4(C)[C@H]3CC[C@]12C
- an oxidized flavin (MNXM729100; chebi:60531), C12H8N4O2*, charge -1, SMILES [*]N1C2=CC(C)=C(C)C=C2N=C2C(=O)[N-]C(=O)N=C21
- H2O (WATER; mnx:WATER), H2O, charge 0, SMILES [H]O[H]
- campestanol (MNXM1371753; chebi:36799), C28H50O, charge 0, SMILES CC(C)[C@H](C)CC[C@@H](C)[C@H]1CC[C@H]2[C@@H]3CC[C@H]4C[C@@H](O)CC[C@]4(C)[C@H]3CC[C@]12C
- a reduced flavin (MNXM728238; chebi:62787), C12H11N4O2*, charge 0, SMILES [*]N1C2=CC(C)=C(C)C=C2NC2=C1NC(=O)NC2=O
- O2 (MNXM735438; chebi:15379), O2, charge 0, SMILES O=O

The same reaction in each source database:
- MetaCyc: campestanol + dioxygen + a reduced [NADPH-hemoprotein reductase] => 6-deoxocathasterone + H2O + an oxidized [NADPH-hemoprotein reductase]

Names: steroid 22S-hydroxylase
EC numbers: 1.14.14.178 (steroid 22S-hydroxylase)
Source identifiers: MetaCyc RXN-773
MetaNetX MNXR149929
